LIMCH1: innate immunity interactions
Curated in InnateDB. Organism: Homo sapiens.

LIMCH1 interacts with Stat3 (physical association). pull down, epithelial cell, embryonic kidney cell line, PMID 24013128